Pathway figure: Long Non-Coding RNAs in Endometriosis
Paper: The Role of Long Non-Coding RNAs in Endometriosis. Quanah J. Hudson, et al. Int J Mol Sci. 2021 Nov;22(21):11425. PMC8583837, F3
Possible Homo sapiens genes, matched automatically to the figure's text: CREB1, MALAT1, ZEB1, BANCR, MMP9, MMP1, MMP2

Caption: (a) MALAT1 was identified as a sponge of miR-200c. This regulation is not restricted to miR-200c and might include the entire miR-200 family (miR-200s), consisting of miR-200a, miR-200b, miR-200c, miR-141, and miR-429. Upregulation of MALAT1 in women with endometriosis leads to enhanced sponging of miR200s and promotes zinc finger E-box binding homeobox transcription factor 1 (ZEB1) and ZEB2 expression leading to higher EMT. In HESCs, the lncRNA MALAT1 directly interacts with miR-126-5p, which regulates cAMP responsive element-binding protein (CREB1) expression. Upregulation of MALAT1 inhibits apoptosis probably via activation of the PI3K–AKT pathway through the miR-126-5p–CREB1 axis. MALAT1 lncRNA can also lead to reduced apoptosis in HESCs through the upregulation of the NFkB/iNOS signaling pathway activity, which also enhances migration and invasion of cells. In cultured primary endometrial stromal cells, MALAT1 leads to upregulation of hypoxia-induced autophagy. In this signaling cascade, regulation of MALAT1 expression is under the control of the HIF1α transcription factor. (b) In granulosa cells (GCs) of women with endometriosis, significant downregulation of MALAT1 expression was reported. MALAT1 knockdown induced an increase in phosphorylated ERK1/2 (p-ERK1/2) that was associated with altered follicle count, due to impaired cell proliferation resulting from ERK/MAPK-dependent activation of p21/p53 cell cycle arrest. In an autograft transplantation rat model of endometriosis, inhibition of the lncRNA BANCR led to a decrease in ectopic tissue volume associated with a significant reduction in serum levels of VEGF, MMP-2, and MMP-9, ERK, and MAPK mRNA and in phosphorylated ERK and MAPK protein levels in tissues. HESCs: human endometrial stromal cells.
